o,p'-DDT
Rattus norvegicus, Comparative Toxicogenomics Database, MeSH C016340

O,p'-DDT results in increased expression of mRNA:
- Aars1, Aqp8, Arpc1a, Atad3a, Atf4, Atp5f1b, Aven, Capg, Ca2, Cct2, Cct4, Cct5, Cct7, Cd24, Cdc25a, Cdk1, Cdk9, Cfb, Ciapin1, Cox5a, Cpxm1, Crnkl1, Csnk2a1, Cyba, Cycs, Ddx39a, Des, Dnmt3a, Dstn, Dynll1, Eef1g, Eif2s2, Eif3g, Eif5, Elob, Eprs1, Fos, G0s2, Gspt1, Gzma, Hnrnpab, Hnrnpu, Hsp90aa1, Hspa8, Hspd1, Hsph1, Igf1, Jun, Krt13, Krt8, Lmna, Lyl1, Mafb, Maged1, Mmp23, Myh6, Myo5a, Myo5b, Ndufa1, Ndufs5, Ndufv2, Pabpc1, Pdcd2, Pdcd5, Pias2, Prpf8, Psma4, Psmb1, Psmb5, Psmc5, Psmd2, Ptprc, Sap18, Sertad2, Sf1, Sf3b3, Sfpq, Smn1, Smndc1, Sphk2, St14, Taf9b, Tcp1, Tomm20, Tubb2b, Tubb5, Ube2f, Ube2l3, Usp1 (PMID 24096037)
- Bag1, Bax, Bcl2, Bcl2a1, Bcl2l11, Bcl2l2, Bid, Bik, Bnip3, Casp12, Casp2, Casp3, Casp4, Casp7, Casp8, Casp9, Cd40, Cd40lg, Cideb, Dapk1, Dffa, Fas, Faslg, Gadd45a, Hspa4, Lta, Ltbr, Mapk8ip1, Mcl1, Nfkb1, Nol3, Polb, Prlr, Ripk2, Tnf, Tnfrsf10b, Tnfrsf11b, Tnfrsf1a, Tnfrsf1b, Tnfsf10, Tnfsf12, Tp53, Tp53bp2, Tp63, Tp73, Tradd, Traf2, Traf3, Traf4 (PMID 22937105)
- C3 (PMID 10822019)

O,p'-DDT affects the expression of mRNA:
- Akr7a2, Aldh1a1, App, Ca3, Ccnb1, Ccnb2, Ccnd1, Ces2a, Cyp17a1, Cyp2b2, Cyp2c23, Cyp3a2, Cyp3a23-3a1, Dhcr7, Dnajc2, Doc2g, Eif2s2, Eif3c, Eif4ebp1, Ephx1, Ftl1, Gclc, Gclm, Gpx2, Gsta3, Gstt1, Hmox1, Hsp90aa1, Hsp90ab1, Hspd1, Hspe1, Igf1, Igfbp3, Irf1, Nr1i2, Nr1i3, Osbpl1a, Parp1, Por, Psma4, Psma5, Psma6, Psmb1, Psmb4, Psmb5, Psmc3, Psmc4, Psmd1, Psmd12, Psmd2, Psmd4, Psmd8, Ran, Rpl13, Rpl18, Rpl23, Rpl3, Rpl37, Rpl6, Rps15a, Rps17, Rps20, Rps3, Rps5, Rps6, Rps8, Rpsa, Srebf1, Stmn1, Txn1, Txnrd1 (PMID 17984292)

O,p'-DDT analog results in decreased expression of mRNA:
- Apaf1, Api5, Bad, Bag1, Bax, Bcl2a1, Bcl2l1, Bcl2l11, Bcl2l2, Bclaf1, Bid, Bik, Birc5, Bnip1, Bnip2, Bok, Card10, Card6, Casp14, Casp6, Casp7, Casp8, Casp8ap2, Casp9, Cd40, Cd40lg, Cflar, Cidea, Cideb, Cradd, Dapk1, Dffb, Fadd, Faim, Fas, Faslg, Hrk, Il10, Lhx4, Lta, Ltbr, Mcl1, Polb, Prdx2, Prlr, Prok2, Pycard, Ripk2, Sod2, Sphk2, Tnf, Tnfrsf10b, Tnfrsf11b, Tnfrsf1b, Tnfsf10, Tnfsf12, Tp53bp2, Tp63, Tp73, Tradd, Traf2, Traf4, Xiap (PMID 22937105)

O,p'-DDT results in decreased expression of mRNA:
- Bad, Bcl10, Casp8ap2, Faim, Prdx2, Sod1, Sphk2 (PMID 22937105)
- Cdkn1a, Cyp11a1, Ereg, Ptgs2, Runx1, Star, Sult1e1 (PMID 23209616)
- Apip, Ccnd2, Dcn, Fxyd4, Rere, Sptbn1 (PMID 24096037)
- Ar, Clu, Pgr (PMID 10822019)

O,p'-DDT analog results in increased expression of mRNA:
- Aven, Bcl2l11, Birc3, Bnip3, Casp1, Casp2, Casp8ap2, Dffa, Gadd45a, Hspa4, Mapk8ip1, Naip6, Nfkb1, Nol3, Sod1, Tnfrsf1b, Tp53 (PMID 22937105)

O,p'-DDT results in increased expression of protein:
- Casp3, Tp53 (PMID 22937105)
- C3 (PMID 11086226)

O,p'-DDT results in increased activity of protein:
- Esr1 (PMID 28531659)
- Esr2 (PMID 9860891)
- Mapk1 (PMID 12523960)

O,p'-DDT binds to protein:
- Ar (PMID 14565775)
- Esr1 (PMID 11086226)

O,p'-DDT analog results in increased expression of protein:
- Casp3, Tp53 (PMID 22937105)

O,p'-DDT affects the secretion of protein:
- Gnrh1 (PMID 17596564)

O,p'-DDT results in increased phosphorylation of protein:
- Mapk1 (PMID 12523960)

O,p'-DDT results in decreased activity of protein:
- Prkaca (PMID 23209616)

O,p'-DDT results in increased secretion of protein:
- Prl (PMID 15811834)

Interactions in context:
- o,p'-DDT inhibits the reaction [Hydrocortisone results in increased expression of ARG1 mRNA] (PMID 26647222)
- [o,p'-DDT co-treated with Dichlorodiphenyl Dichloroethylene co-treated with Methoxychlor co-treated with Endosulfan co-treated with DDT] results in increased activity of ESR1 protein (PMID 9860891)
- o,p'-DDT inhibits the reaction [Estradiol results in increased activity of ESR1 protein] (PMID 28531659)
- [o,p'-DDT co-treated with Dichlorodiphenyl Dichloroethylene co-treated with Methoxychlor co-treated with Endosulfan co-treated with DDT] results in increased activity of ESR2 protein (PMID 9860891)
- o,p'-DDT affects the reaction [LHB protein results in increased susceptibility to GNRH1 protein] (PMID 17596564)
- o,p'-DDT inhibits the reaction [Hydrocortisone results in increased expression of PCK1 mRNA] (PMID 26647222)
- o,p'-DDT promotes the reaction [Progesterone binds to PGR protein] (PMID 7414049)
- Nifedipine inhibits the reaction [o,p'-DDT results in increased secretion of PRL protein] (PMID 15811834)
- [o,p'-DDT results in decreased expression of PTGS2 mRNA] which results in decreased abundance of Dinoprostone (PMID 23209616)
- o,p'-DDT inhibits the reaction [Dihydrotestosterone binds to SHBG protein] (PMID 9171990)
- o,p'-DDT inhibits the reaction [Hydrocortisone results in increased expression of TAT mRNA] (PMID 26647222)

Effects on cell and tissue processes:
- o,p'-DDT results in increased cell differentiation, in Mammary Glands, Animal (PMID 7588483)
- o,p'-DDT results in increased cell population proliferation, in Mammary Glands, Animal, Epithelial Cells (PMID 7588483)
